CCDC42 (coiled-coil domain containing 42)
Signalling relations curated in SPIKE. Organism: Homo sapiens.

- Interacts with: TSC22D4 (Y2H) [PMID 16189514]